Pathway figure: Keeping up with calcium
Paper: Keeping up with calcium. Claude B. Klee, et al. EMBO Rep. 2002 Sep 16;3(9):823-827. PMC1084235, F2

Caption: Fig. 2. Schematic representation of calcineurin regulation of gene expression in mammalian cells. Activation of phospholipase C in response to an external calcium mobilizing signal generates 1,4,5-trisphosphate (IP3) and diacylglycerol (DG). IP3 induces calcium release from internal stores (shown in yellow). Calcium binds to calmodulin (CaM), which binds and activates calcineurin (CN). CN dephosphorylates cytoplasmic NFAT (NFAT-P), thereby exposing a nuclear localization signal. Upon removal of calcium, the sites dephosphorylated by CN are phosphorylated by glycogen synthase kinase (GSK3), and NFAT is rapidly exported from the nucleus. Thus, persistent activation requires refilling of the IP3-sensitive stores by calcium influx from the external medium. NFAT induction of cytokines and activation of genes involved in morphogenesis is dependent on the concomitant activation of the protein kinase C (PKC) pathway by DG. In skeletal and cardiac muscle, phosphorylation by a calcium-stimulated kinase and dephosphorylation by CN of different serines activates the myocyte enhancer binding factor 2 (MEF2). Activation of both MEF2 and NFAT are implicated in muscle differentiation, cardiac hypertrophy and apoptosis. The immunosuppressive drugs FK506 and cyclosporin A (CSA) inhibit the dephosphorylation of NFAT and MEF2.
